PTCH1: innate immunity interactions
Curated in InnateDB. Organism: Homo sapiens.

- Complex of 4 interactors (physical association). anti tag coimmunoprecipitation, kidney cell line, PMID 19465923
- NLRP1 interacts with PTCH1 (physical association). anti tag coimmunoprecipitation, kidney cell line, PMID 19465923
- PTCH1 interacts with GLI2 (physical association; PTCH1 dna). chromatin immunoprecipitation assay, keratinocyte, keratinocyte cell line, PMID 24058673
- PTCH1 interacts with GLI2 (transcriptional regulation; PTCH1 dna). chromatin immunoprecipitation assay, keratinocyte, keratinocyte cell line, PMID 18319260